The Chaparone Protein, Xport-A (Xprot-A) Family (TC 8.A.235)
============================================================

Transporter Classification Database family. Class 8: Accessory Factors Involved in Transport; subclass 8.A: Auxiliary transport proteins. 3 transport systems.

8.A.235.1.1  Exit protein of rhodopsin and TRP B, isoform A, Xport-A, of 116 aas and 0 TMSs (Gaspar et al. 2023).
  Example: Xp[ort-A of Drosophila melanogaster (fruit fly)
  Protein: Xport-B (E1JIQ5) - Exit protein of rhodopsin and TRP B, isoform A - Drosophila melanogaster (Fruit fly) - 1 TMS

8.A.235.1.2  Uncharacterized protein of 286 aas and 1 N-terminal TMS. The N-terminal domain (residues 1 - 41) is homologous to the same region of the protein listerd under TC# 8.A.235.1.1.
  Example: UP of Bombus bifarius
  Substrates: protein
  Protein: XP_033296920.1 - uncharacterized protein LOC117204031 - Bombus bifarius - 1 TMS

8.A.235.1.3  Uncharacterized protein of 137 aas and 1 N-terminal TMS.
  Example: UP of Bactrocera latifrons
  Protein: XP_018803271.1 - PREDICTED: uncharacterized protein LOC108977810 - Bactrocera latifrons - 1 TMS